Organism: Pseudomonas aeruginosa PAO1
Location: Cytoplasmic
General function: cellular response to antibiotic, single-species biofilm formation, bacterial-type flagellum-dependent swarming motility, type IV pilus-dependent motility, bacterial-type flagellum-dependent swimming motility, response to drug, pathogenesis, protein secretion by the type III secretion system
Specific function: ATP binding, ATP-dependent peptidase activity

## Reactions
a protein + H2O => a peptide

## Gene Ontology
Function: ATP binding; ATP-dependent peptidase activity
Process: cellular response to antibiotic; single-species biofilm formation; bacterial-type flagellum-dependent swarming motility; type IV pilus-dependent motility; bacterial-type flagellum-dependent swimming motility; response to drug; pathogenesis; protein secretion by the type III secretion system

Protein: Lon protease CapR protein; Atp-dependent protease La (lon, PA1803); also called lopA; muc; deg; capR